Napepld (MGI:MGI:2140885)
GO-CAM causal activity model. Organism: Mus musculus.

Annotated activities:
- Napepld has N-acylphosphatidylethanolamine-specific phospholipase D activity [direct assay: PMID 14634025]
- Napepld acts causally upstream of or within N-acylethanolamine metabolic process [mutant phenotype: PMID 16818490]